Participants:
- 2-deoxy-D-glucose 6-phosphate [2-deoxy-D-glucopyranose 6-phosphate(2−)]: CHEBI:84760; formula C6H11O8P, charge -2; SMILES O=P([O-])([O-])OC[C@H]1OC(O)C[C@@H](O)[C@@H]1O
- NAD(+) [NAD(1−)]: CHEBI:57540; formula C21H26N7O14P2, charge -1; SMILES NC(=O)c1ccc[n+]([C@@H]2O[C@H](COP(=O)([O-])OP(=O)([O-])OC[C@H]3O[C@@H](n4cnc5c(N)ncnc54)[C@H](O)[C@@H]3O)[C@@H](O)[C@H]2O)c1
- 2-deoxy-6-phospho-D-glucono-1,5-lactone [2-deoxy-6-O-phosphonato-D-glucono-1,5-lactone(2−)]: CHEBI:145420; formula C6H9O8P, charge -2; SMILES O=C1C[C@@H](O)[C@H](O)[C@@H](COP(=O)([O-])[O-])O1
- NADH [NADH(2−)]: CHEBI:57945; formula C21H27N7O14P2, charge -2; SMILES NC(=O)C1=CN([C@@H]2O[C@H](COP(=O)([O-])OP(=O)([O-])OC[C@H]3O[C@@H](n4cnc5c(N)ncnc54)[C@H](O)[C@@H]3O)[C@@H](O)[C@H]2O)C=CC1
- H(+) [hydron]: CHEBI:15378; formula H, charge 1; SMILES [H+]
Reaction SMILES (left to right): O=P([O-])([O-])OC[C@H]1OC(O)C[C@@H](O)[C@@H]1O.NC(=O)C1=CC=C[N+]([C@@H]2O[C@H](COP(=O)([O-])OP(=O)([O-])OC[C@H]3O[C@@H](N4C=NC5=C4N=CN=C5N)[C@H](O)[C@@H]3O)[C@@H](O)[C@H]2O)=C1>>O=C1C[C@@H](O)[C@H](O)[C@@H](COP(=O)([O-])[O-])O1.NC(=O)C1=CN([C@@H]2O[C@H](COP(=O)([O-])OP(=O)([O-])OC[C@H]3O[C@@H](N4C=NC5=C4N=CN=C5N)[C@H](O)[C@@H]3O)[C@@H](O)[C@H]2O)C=CC1.[H+]
Status: approved, chemically balanced.

Enzymes curated in Swiss-Prot (3 proteins, 3 organisms):
- Mus musculus (Mouse): H6pd, GDH/6PGL endoplasmic bifunctional protein (Q8CFX1; physiological direction left-to-right; experimental; PMID:4169027)
- Homo sapiens (Human): H6PD, GDH/6PGL endoplasmic bifunctional protein (O95479; physiological direction left-to-right; by similarity)
- Oryctolagus cuniculus (Rabbit): H6PD, GDH/6PGL endoplasmic bifunctional protein (P56201; physiological direction left-to-right; by similarity)

Literature: PMID:4169027

These participants make up RHEA:62064: 2-deoxy-D-glucose 6-phosphate + NAD(+) = 2-deoxy-6-phospho-D-glucono-1,5-lactone + NADH + H(+)
Gene Ontology function: GO:0004022 alcohol dehydrogenase (NAD+) activity
Specific form of: a secondary alcohol + NAD(+) = a ketone + NADH + H(+) (RHEA:10740)
